MNXR157899: Glycerol-3-phosphate acyltransferase (L. major)

Reaction: 1 Acyl sn glycerol 3 phosphate L major (MNXM1091646) + 100 CoA (MNXM727276) = 8 Alpha Linoyl CoA n C1839 12 15CoA (MNXM1092551) + 8 Gamma Linoyl CoA n C1836 9 12CoA (MNXM1093045) + 29 Linoleoyl CoA n C1829 12CoA (MNXM1093275) + 33 Oleoyl CoA n C1819CoA (MNXM1093493) + 3 tetradecanoyl-CoA (MNXM1104283) + 9 hexadecanoyl-CoA (MNXM1106160) + 100 sn-glycerol 3-phosphate (MNXM66) + 10 Stearyl CoA n C180CoA (MNXM733343)
Not balanced or not checked.
Compounds:
- 1 Acyl sn glycerol 3 phosphate L major (MNXM1091646; biggM:1ag3p_LM)
- CoA (MNXM727276; chebi:57287), C21H32N7O16P3S, charge -4, SMILES CC(C)(COP(=O)([O-])OP(=O)([O-])OC[C@H]1O[C@@H](N2C=NC3=C2N=CN=C3N)[C@H](O)[C@@H]1OP(=O)([O-])[O-])[C@@H](O)C(=O)NCCC(=O)NCCS
- Alpha Linoyl CoA n C1839 12 15CoA (MNXM1092551; biggM:alincoa)
- Gamma Linoyl CoA n C1836 9 12CoA (MNXM1093045; biggM:glincoa)
- Linoleoyl CoA n C1829 12CoA (MNXM1093275; biggM:lincoa)
- Oleoyl CoA n C1819CoA (MNXM1093493; biggM:olcoa)
- tetradecanoyl-CoA (MNXM1104283; chebi:57385), C35H58N7O17P3S, charge -4, SMILES CCCCCCCCCCCCCC(=O)SCCNC(=O)CCNC(=O)[C@H](O)C(C)(C)COP(=O)([O-])OP(=O)([O-])OC[C@H]1O[C@@H](N2C=NC3=C2N=CN=C3N)[C@H](O)[C@@H]1OP(=O)([O-])[O-]
- hexadecanoyl-CoA (MNXM1106160; chebi:57379), C37H62N7O17P3S, charge -4, SMILES CCCCCCCCCCCCCCCC(=O)SCCNC(=O)CCNC(=O)[C@H](O)C(C)(C)COP(=O)([O-])OP(=O)([O-])OC[C@H]1O[C@@H](N2C=NC3=C2N=CN=C3N)[C@H](O)[C@@H]1OP(=O)([O-])[O-]
- sn-glycerol 3-phosphate (MNXM66; chebi:57597), C3H7O6P, charge -2, SMILES O=P([O-])([O-])OC[C@H](O)CO
- Stearyl CoA n C180CoA (MNXM733343; biggM:strcoa)

The same reaction in each source database:
- BiGG GPAM_LM (Glycerol-3-phosphate acyltransferase (L. major)): Coenzyme A + 0.01 1 Acyl sn glycerol 3 phosphate  L major  C2070H3762O700P100 = Glycerol 3-phosphate + 0.09 Palmitoyl-CoA (n-C16:0CoA) + 0.03 Tetradecanoyl-CoA (n-C14:0CoA) + 0.1 Stearyl CoA  n C180CoA  C39H66N7O17P3S + 0.08 Gamma Linoyl CoA  n C1836 9 12CoA  C39H60N7O17P3S + 0.08 Alpha Linoyl CoA  n C1839 12 15CoA  C39H60N7O17P3S + 0.33 Oleoyl CoA  n C1819CoA  C39H64N7O17P3S + 0.29 Linoleoyl CoA  n C1829 12CoA  C39H62N7O17P3S
- BiGG GPAMm_LM (Glycerol-3-phosphate acyltransferase (L. major)): Coenzyme A + 0.01 1 Acyl sn glycerol 3 phosphate  L major  C2070H3762O700P100 = Glycerol 3-phosphate + 0.09 Palmitoyl-CoA (n-C16:0CoA) + 0.03 Tetradecanoyl-CoA (n-C14:0CoA) + 0.08 Alpha Linoyl CoA  n C1839 12 15CoA  C39H60N7O17P3S + 0.08 Gamma Linoyl CoA  n C1836 9 12CoA  C39H60N7O17P3S + 0.29 Linoleoyl CoA  n C1829 12CoA  C39H62N7O17P3S + 0.33 Oleoyl CoA  n C1819CoA  C39H64N7O17P3S + 0.1 Stearyl CoA  n C180CoA  C39H66N7O17P3S
